ITGA1
Organism: Homo sapiens
Protein name: Integrin alpha-1

Ligands in cell-cell communication lists:
- COL4A1 (Collagen alpha-1(IV) chain): listed by CellTalkDB, ConnectomeDB2025, EMBRACE (via LIANA), LRdb, NicheNet v1, NicheNet v2, OmniPath ligrecextra, Ramilowski 2015, Raredon 2019, connectomeDB2020, iTALK; secreted ligand; literature supported; stimulation; Collagens; PMID 8223488
- LAMA1 (Laminin subunit alpha-1): listed by CellTalkDB, ConnectomeDB2025, EMBRACE (via LIANA), LIANA consensus, LRdb, NicheNet v1, NicheNet v2, OmniPath ligrecextra, Ramilowski 2015, connectomeDB2020, iTALK; secreted ligand; inferred from the human pair; literature supported; predicted; PMID 9688542
- MATN1 (Matrilin-1): listed by CellTalkDB, Cellinker (via LIANA), ConnectomeDB2025, EMBRACE (via LIANA), LIANA consensus, LRdb, NicheNet v2, OmniPath ligrecextra, Ramilowski 2015, connectomeDB2020, iTALK; secreted ligand; inferred from the human pair; literature supported; PMID 10196235
- COL8A1 (Collagen alpha-1(VIII) chain): listed by CellTalkDB, Cellinker (via LIANA), ConnectomeDB2025, EMBRACE (via LIANA), LRdb, NicheNet v2, OmniPath ligrecextra, Ramilowski 2015, connectomeDB2020, iTALK; secreted ligand; inferred from the human pair; literature supported; PMID 12482545, 10666376, 16713569
- SEMA7A (Semaphorin-7A): listed by CellTalkDB, ConnectomeDB2025, EMBRACE (via LIANA), LRdb, NicheNet v1, NicheNet v2, OmniPath ligrecextra, Ramilowski 2015, connectomeDB2020, iTALK; plasma membrane ligand; inferred from the human pair; literature supported; predicted; PMID 7377534, 17377534
- COL1A1 (Collagen alpha-1(I) chain): listed by CellTalkDB, ConnectomeDB2025, EMBRACE (via LIANA), LRdb, NicheNet v1, NicheNet v2, OmniPath ligrecextra, Ramilowski 2015, iTALK; putative; PMID 10464311, 16043429, 10617582
- COL2A1 (Collagen alpha-1(II) chain): listed by CellTalkDB, ConnectomeDB2025, EMBRACE (via LIANA), LRdb, NicheNet v1, NicheNet v2, OmniPath ligrecextra, Ramilowski 2015, iTALK; putative; stimulation; PMID 32196115, 16043429
- LAMB1 (Laminin subunit beta-1): listed by CellTalkDB, EMBRACE (via LIANA), LIANA consensus, LRdb, NicheNet v1, NicheNet v2, OmniPath ligrecextra, Ramilowski 2015, iTALK; putative; predicted; stimulation; PMID 32196115
- COL1A2 (Collagen alpha-2(I) chain): listed by CellTalkDB, ConnectomeDB2025, EMBRACE (via LIANA), LRdb, NicheNet v2, OmniPath ligrecextra, Ramilowski 2015, iTALK; putative; stimulation; PMID 32196115, 16043429
- LAMA2 (Laminin subunit alpha-2): listed by CellTalkDB, EMBRACE (via LIANA), LIANA consensus, LRdb, NicheNet v2, OmniPath ligrecextra, Ramilowski 2015, iTALK; putative; stimulation; PMID 32196115
- LAMC1 (Laminin subunit gamma-1): listed by CellTalkDB, EMBRACE (via LIANA), LIANA consensus, LRdb, NicheNet v2, OmniPath ligrecextra, Ramilowski 2015, iTALK; putative; stimulation; PMID 32196115
- COL4A3 (Collagen alpha-3(IV) chain): listed by CellTalkDB, EMBRACE (via LIANA), LRdb, NicheNet v2, OmniPath ligrecextra, Ramilowski 2015, iTALK; putative; PMID 32196115
- COL4A4 (Collagen alpha-4(IV) chain): listed by CellTalkDB, EMBRACE (via LIANA), LRdb, NicheNet v2, OmniPath ligrecextra, Ramilowski 2015, iTALK; putative; stimulation; PMID 32196115
- COL5A1 (Collagen alpha-1(V) chain): listed by CellTalkDB, EMBRACE (via LIANA), LRdb, NicheNet v2, OmniPath ligrecextra, Ramilowski 2015, iTALK; putative; stimulation; PMID 32196115
- COL5A2 (Collagen alpha-2(V) chain): listed by CellTalkDB, EMBRACE (via LIANA), LRdb, NicheNet v2, OmniPath ligrecextra, Ramilowski 2015, iTALK; putative; stimulation; PMID 32196115
- COL6A1 (Collagen alpha-1(VI) chain): listed by CellTalkDB, EMBRACE (via LIANA), LRdb, NicheNet v2, OmniPath ligrecextra, Ramilowski 2015, iTALK; putative; stimulation; PMID 32196115
- COL6A2 (Collagen alpha-2(VI) chain): listed by CellTalkDB, EMBRACE (via LIANA), LRdb, NicheNet v2, OmniPath ligrecextra, Ramilowski 2015, iTALK; putative; stimulation; PMID 32196115
- SORBS1 (Sorbin and SH3 domain-containing protein 1): listed by CellTalkDB, EMBRACE (via LIANA), LIANA consensus, LRdb, OmniPath ligrecextra, Ramilowski 2015, iTALK; putative; PMID 32196115
- COL4A5 (Collagen alpha-5(IV) chain): listed by CellTalkDB, LRdb, NicheNet v2, OmniPath ligrecextra, Ramilowski 2015, iTALK; putative; PMID 32196115
- COL4A6 (Collagen alpha-6(IV) chain): listed by CellTalkDB, LRdb, NicheNet v2, OmniPath ligrecextra, Ramilowski 2015, iTALK; putative; stimulation; PMID 32196115
- COL6A3 (Collagen alpha-3(VI) chain): listed by CellTalkDB, LRdb, NicheNet v2, OmniPath ligrecextra, Ramilowski 2015, iTALK; putative; stimulation; PMID 32196115
- DUSP18 (Dual specificity protein phosphatase 18): listed by LRdb, NicheNet v1, NicheNet v2, OmniPath ligrecextra, iTALK; stimulation
- VEGFD (Vascular endothelial growth factor D): listed by CellTalkDB, LIANA consensus, LRdb, NicheNet v2, OmniPath ligrecextra; PMID 32196115
- COL3A1 (Collagen alpha-1(III) chain): listed by ConnectomeDB2025, NicheNet v2; PMID 16043429
- FIGF: listed by Ramilowski 2015, iTALK; putative; growth factor
- LAMC3 (Laminin subunit gamma-3): listed by NicheNet v1, NicheNet v2
- ADAM9 (Disintegrin and metalloproteinase domain-containing protein 9): listed by ConnectomeDB2025; PMID 15361064
- ADP: listed by MetaLinksDB; metabolite binding; score 900
- ANGPTL1 (Angiopoietin-related protein 1): listed by NicheNet v2
- Acetaldehyde: listed by MetaLinksDB; metabolite binding; score 800
- Adenosine triphosphate: listed by MetaLinksDB; metabolite binding; score 900
- CEACAM6 (Cell adhesion molecule CEACAM6): listed by NicheNet v2
- COL10A1 (Collagen alpha-1(X) chain): listed by NicheNet v2
- COL11A1 (Collagen alpha-1(XI) chain): listed by NicheNet v2
- COL11A2 (Collagen alpha-2(XI) chain): listed by NicheNet v2
- COL12A1 (Collagen alpha-1(XII) chain): listed by NicheNet v2
- COL13A1 (Collagen alpha-1(XIII) chain): listed by NicheNet v2
- COL14A1 (Collagen alpha-1(XIV) chain): listed by NicheNet v2
- COL15A1 (Collagen alpha-1(XV) chain): listed by NicheNet v2
- COL16A1 (Collagen alpha-1(XVI) chain): listed by NicheNet v2
- COL17A1 (Collagen alpha-1(XVII) chain): listed by NicheNet v2
- COL18A1 (Collagen alpha-1(XVIII) chain): listed by NicheNet v2
- COL19A1 (Collagen alpha-1(XIX) chain): listed by NicheNet v2
- COL20A1 (Collagen alpha-1(XX) chain): listed by NicheNet v2
- COL21A1 (Collagen alpha-1(XXI) chain): listed by NicheNet v2
- COL22A1 (Collagen alpha-1(XXII) chain): listed by NicheNet v2
- COL24A1 (Collagen alpha-1(XXIV) chain): listed by NicheNet v2
- COL26A1 (Collagen alpha-1(XXVI) chain): listed by NicheNet v2
- COL27A1 (Collagen alpha-1(XXVII) chain): listed by NicheNet v2
- COL28A1 (Collagen alpha-1(XXVIII) chain): listed by NicheNet v2
- COL4A2 (Collagen alpha-2(IV) chain): listed by NicheNet v2
- COL5A3 (Collagen alpha-3(V) chain): listed by NicheNet v2
- COL6A5 (Collagen alpha-5(VI) chain): listed by NicheNet v2
- COL6A6 (Collagen alpha-6(VI) chain): listed by NicheNet v2
- COL7A1 (Collagen alpha-1(VII) chain): listed by NicheNet v2
- COL8A2 (Collagen alpha-2(VIII) chain): listed by NicheNet v2
- COL9A1 (Collagen alpha-1(IX) chain): listed by NicheNet v2
- COL9A2 (Collagen alpha-2(IX) chain): listed by NicheNet v2
- COL9A3 (Collagen alpha-3(IX) chain): listed by NicheNet v2
- Calcium: listed by MetaLinksDB; metabolite binding; score 900
- Glycerol: listed by MetaLinksDB; metabolite binding; score 800
- Guanosine diphosphate: listed by MetaLinksDB; metabolite activation; score 900
- Guanosine triphosphate: listed by MetaLinksDB; metabolite activation; score 900
- ITGB1 (Integrin beta-1): listed by NicheNet v1; predicted
- TGFBI (Transforming growth factor-beta-induced protein ig-h3): listed by NicheNet v2
- THBS1 (Thrombospondin-1): listed by ConnectomeDB2025; PMID 40083708
- beta-Sitostenone: listed by MetaLinksDB; metabolite binding; score 800